Pathway figure: “Phylochemical tree” of the building blocks of life
Paper: The Origin of the Feedstock Molecules for Life on the Hadean Earth. Nikolai Diukarev, et al. Angew Chem Int Ed Engl. 2025 Sep 01;64(42). PMC12518691, F4

Caption: “Phylochemical tree” of the building blocks of life. Bold lines represent chemical pathways leading to the main biomolecules. Different colors correspond to distinct paths leading to various classes of final compounds. Thin lines indicate the positions of intermediate compounds within the pathways. Ribose = Ribosides, which are a mixture of α,β‐ribofuranosides and α,β‐ribopyranosides
